Reaction: sn-glycerol 3-phosphocholine + Rtotal c = Lysophosphatidylcholine + H2O
Not balanced or not checked.
Compounds:
- sn-glycerol 3-phosphocholine (MNXM1369256; chebi:16870), C8H20NO6P, charge 0, SMILES C[N+](C)(C)CCOP(=O)([O-])OC[C@H](O)CO
- Rtotal c (MNXM739608; biggM:Rtotal), CO2*, charge -1, SMILES [*]C(=O)[O-]
- Lysophosphatidylcholine (MNXM96656; biggM:lpchol_cho)
- H2O (WATER; mnx:WATER), H2O, charge 0, SMILES [H]O[H]

The same reaction in each source database:
- BiGG: Sn-Glycero-3-phosphocholine + H+ + Rtotal c = H2O H2O + Lysophosphatidylcholine

Names: Lysophospholipase

Source identifiers: BiGG LPASE_cho
MetaNetX MNXR138548
